Caption: Gene expression regulation in the methionine salvage and phytosiderophore (PS) synthesis pathway in roots and flag leaves. Red and pink arrows represent up-regulated gene expression in roots and flag leaves, respectively. Green and light blue arrows represent down-regulated gene expression in roots and flag leaves, respectively. Smaller size of blue and light blue arrows stands for less number of down-regulated genes than up-regulated genes. SAMS, S-ADENOSYL-L-METHIONINE SYNTHETASE; NAS, NICOTIANAMINE SYNTHASE; NAAT, NICOTIANAMINE AMINOTRANSFERASE; DMAS, DEOXYMUGINEIC ACID SYNTHASE. (For interpretation of the references to color in this figure legend, the reader is referred to the web version of this article.)
Paper: Iron deficiency triggered transcriptome changes in bread wheat. Meng Wang, et al. Comput Struct Biotechnol J. 2020;18:2709-2722. PMC7550799, F3
Pathway figure: Gene expression regulation in the methionine salvage and phytosiderophore (PS) synthesis pathway in roots and flag leaves
